Template3MDB Predicted Metabolism Pathway (PW176307)

Organism: Homo sapiens
Category: Metabolic

Summary
Metabolites of Template3MDB are predicted with biotransformer.

Proteins
Cytochrome P450 3A4 (CYP3A4, P08684)

Compounds and other labels in the diagram
Esmolol; Liver; Midodrine; Sildenafil

References
PMID 35536252